Possible Homo sapiens genes, matched automatically to the figure's text: RPA3, RPA1, RPA2, ATR, EEPD1

Caption: Parental DNA strands (blue) and newly synthesized DNA strands (red) form a stalled fork due to the presence of DNA damage or replication blockage (brown triangle). Left: In the classical model, ssDNA at a stalled replication fork is bound by replication protein A (RPA), which recruits ataxia telangiectasia and Rad3-related protein (ATR) to activate the DNA damage response. ATR-dependent DNA damage response stabilizes the stalled replication fork, whose damage or blockage is repaired by DNA lesion bypass, direct damage removal, or template-switching via fork regression. Right: The EEPD1-Exo1-BLM) constitutive complex may provide an alternative pathway by nicking the 5′ single-stranded region of the stalled strand to generate a DNA double-stranded break, which is resected to form a 3′ single-stranded overhang to initiate homologous recombination (HR).
Paper: EEPD1: Breaking and Rescuing the Replication Fork. Yilun Liu. PLoS Genet. 2016 Feb;12(2):e1005742. PMC4742060, F1
Pathway figure: EEPD1: Breaking and Rescuing the Replication Fork
